Disease: Hepatitis A
KEGG disease H00411
Also called: Hepatitis A virus (HAV) infection
Category: Viral infectious disease

Hepatitis A is an infectious disease caused by hepatitis A virus (HAV), also called hepatovirus A, belonging to the Picornaviridae family of +ssRNA viruses. HAV can be transmitted through contaminated food and water. Unlike hepatitis B and C, hepatitis A does not become chronic.

## Pathogens
* Hepatovirus A

## Parent group
* Viral hepatitis
* Fulminant hepatic failure

## Classification
* Human diseases in ICD-11 classification > 01 Certain infectious or parasitic diseases > Viral hepatitis > 1E50  Acute viral hepatitis
* Genome-based classification of infectious diseases > Viral infections > Infections caused by +ssRNA viruses
* Infectious diseases by law in Japan [br08406.html]

## Cross-references
* ICD-11: 1E50.0
* MeSH: D006506
* MedlinePlus: 000278

## References
* Shapiro CN and Margolis HS. Worldwide epidemiology of hepatitis A virus infection. J Hepatol 18 Suppl 2:S11-4 (1993) PMID:8182265
* Mohd Hanafiah K et al. Challenges to mapping the health risk of hepatitis A virus infection. Int J Health Geogr 10:57 (2011) doi:10.1186/1476-072X-10-57
* Strader DB and Seeff LB. New hepatitis A vaccines and their role in prevention. Drugs 51:359-66 (1996) PMID:8882375
